Class: enzyme

Ligands:
ANTAQ (inhibitor, inhibition, selective; pIC50 5.5; human; PMID 12467622)
puromycin (inhibitor, inhibition; pIC50 5.6; human; PMID 26513642)

Target: Puromycin-sensitive aminopeptidase
Family: M1: Aminopeptidase N
Genes: human NPEPPS; mouse Npepps; rat Npepps